MNXR173010: non-specific serine/threonine protein kinase

Reaction: XA21K intracellular domain + ATP = phosphorylated XA21K intracellular domain + ADP
Not balanced or not checked.
Compounds:
- XA21K intracellular domain (MNXM1100269; sabiorkM:31346)
- ATP (MNXM3; chebi:30616), C10H12N5O13P3, charge -4, SMILES NC1=NC=NC2=C1N=CN2[C@@H]1O[C@H](COP(=O)([O-])OP(=O)([O-])OP(=O)([O-])[O-])[C@@H](O)[C@H]1O
- phosphorylated XA21K intracellular domain (MNXM1100270; sabiorkM:31347)
- ADP (MNXM40333; chebi:456216), C10H12N5O10P2, charge -3, SMILES NC1=NC=NC2=C1N=CN2[C@@H]1O[C@H](COP(=O)([O-])OP(=O)([O-])[O-])[C@@H](O)[C@H]1O
EC numbers: 2.7.11.1 (non-specific serine/threonine protein kinase)

The same reaction in each source database:
- SABIO-RK 15239: ATP + XA21K intracellular domain = ADP + phosphorylated XA21K intracellular domain
